# 3-deoxy-7-phosphoheptulonate synthase
KEGG ortholog K01626
Symbol: aroF, aroG, aroH
EC: 2.5.1.54

Reactions catalysed
  Phosphoenolpyruvate + D-Erythrose 4-phosphate + H2O <=> 2-Dehydro-3-deoxy-D-arabino-heptonate 7-phosphate + Orthophosphate (R01826)

Pathways
  Phenylalanine, tyrosine and tryptophan biosynthesis (map00400)
  Metabolic pathways (map01100)
  Biosynthesis of secondary metabolites (map01110)
  Biosynthesis of amino acids (map01230)
  Quorum sensing (map02024)

Modules
  Shikimate pathway, phosphoenolpyruvate + erythrose-4P => chorismate (M00022)

Functional classification
  Enzymes > 2. Transferases > 2.5  Transferring alkyl or aryl groups, other than methyl groups > 2.5.1  Transferring alkyl or aryl groups, other than methyl groups (only sub-subclass identified to date) > 2.5.1.54  3-deoxy-7-phosphoheptulonate synthase

Genes in model organisms
  Saccharomyces cerevisiae (budding yeast): ARO4, ARO3
  Arabidopsis thaliana (thale cress): AT1G22410, DHS2, DHS1
  Escherichia coli K-12 MG1655: aroG, aroH, aroF
  Schizosaccharomyces pombe (fission yeast): SPOM_SPAP8A3.07C, SPOM_SPAC24H6.10C
  Oryza sativa japonica (Japanese rice): DAHPS1, DAHPS2, 4345872, 4349410
  Mycobacterium tuberculosis H37Rv: aroG
  Pseudomonas aeruginosa PAO1: PA1750, phzC2, PA2843, PA2943, phzC1

Cross-references
  COG: COG0722
  GO: 0003849

References
  Webby CJ et al. The structure of 3-deoxy-d-arabino-heptulosonate 7-phosphate synthase from Mycobacterium tuberculosis reveals a common catalytic scaffold and ancestry for type I and type II enzymes. J Mol Biol 354:927-39 (2005) doi:10.1016/j.jmb.2005.09.093
